Reaction: secalciferol [side 1] = secalciferol [side 2]
Mass and charge balanced. Transport between compartments.
Compounds:
- secalciferol (MNXM1101169; chebi:28818), C27H44O3, charge 0, SMILES C=C1CC[C@H](O)C/C1=C/C=C1\CCC[C@]2(C)[C@@H]([C@H](C)CC[C@@H](O)C(C)(C)O)CC[C@@H]12

The same reaction in each source database:
- BiGG: 24R,25-Dihydroxyvitamin D3 [extracellular] = 24R,25-Dihydroxyvitamin D3 [cytosol]
- BiGG: 24R,25-Dihydroxyvitamin D3 [cytosol] = 24R,25-Dihydroxyvitamin D3 [mitochondrion]
- BiGG: 24R,25-Dihydroxyvitamin D3 [model boundary] = 24R,25-Dihydroxyvitamin D3 [extracellular]
- VMH: (24R)-24,25-dihydroxycalciol [cytosol] => (24R)-24,25-dihydroxycalciol [extracellular]
- VMH: (24R)-24,25-dihydroxycalciol [mitochondrion] => (24R)-24,25-dihydroxycalciol [cytosol]

Names: 24,25-Dihydroxyvitamin D3 transport from cytoplasm; 24,25-Dihydroxyvitamin D3 transport from mitochondria; 24R,25-Dihydroxyvitamin D3 exchange

Source identifiers: BiGG 24_25DHVITD3t, BiGG 24_25DHVITD3tm, BiGG EX_2425dhvitd3_e, VMH 24_25DHVITD3t, VMH 24_25DHVITD3tm
MetaNetX MNXR94734
